Pathway: protein ubiquitination
Organism: Bos taurus (Bovine) (part 3 of 4)

Class: Protein modification

Member: E3 ubiquitin-protein ligase RNF113A, gene RNF113A, UniProt Q67ER4, EC 2.3.2.27
  S-ubiquitinyl-[E2 ubiquitin-conjugating enzyme]-L-cysteine + [acceptor protein]-L-lysine = [E2 ubiquitin-conjugating enzyme]-L-cysteine + N(6)-ubiquitinyl-[acceptor protein]-L-lysine.
  Location: Nucleus. Nucleus speckle
  Function: Required for pre-mRNA splicing as component of the spliceosome. As a component of the minor spliceosome, involved in the splicing of U12-type introns in pre-mRNAs (By similarity). E3 ubiquitin-protein ligase that catalyzes the transfer of ubiquitin onto target proteins. Catalyzes polyubiquitination of SNRNP200/BRR2 with non-canonical 'Lys-63'-linked polyubiquitin chains. Plays a role in DNA repair via its role in the synthesis of 'Lys-63'-linked polyubiquitin chains that recruit ALKBH3 and the ASCC complex to sites of DNA damage by alkylating agents. Ubiquitinates CXCR4, leading to its degradation, and thereby contributes to the termination of CXCR4 signaling.
  Evidence for the pathway: by similarity
Member: E3 ubiquitin-protein ligase RNF114, gene RNF114, UniProt Q4U5R4, EC 2.3.2.27
  S-ubiquitinyl-[E2 ubiquitin-conjugating enzyme]-L-cysteine + [acceptor protein]-L-lysine = [E2 ubiquitin-conjugating enzyme]-L-cysteine + N(6)-ubiquitinyl-[acceptor protein]-L-lysine.
  Location: Cytoplasm. Nucleus
  Evidence for the pathway: by similarity
Member: E3 ubiquitin-protein ligase RNF126, gene RNF126, UniProt Q0II22, EC 2.3.2.27
  S-ubiquitinyl-[E2 ubiquitin-conjugating enzyme]-L-cysteine + [acceptor protein]-L-lysine = [E2 ubiquitin-conjugating enzyme]-L-cysteine + N(6)-ubiquitinyl-[acceptor protein]-L-lysine.
  Location: Cytoplasm. Nucleus
  Function: E3 ubiquitin-protein ligase that mediates ubiquitination oF target proteins. Depending on the associated E2 ligase, mediates 'Lys-27'-, 'Lys-29'-, 'Lys-48'- and/or 'Lys-63'-linked polyubiquitination of substrates. Part of a BAG6-dependent quality control process ensuring that proteins of the secretory pathway that are mislocalized to the cytosol are degraded by the proteasome. Probably acts by providing the ubiquitin ligase activity associated with the BAG6 complex and be responsible for ubiquitination of the hydrophobic mislocalized proteins and their targeting to the proteasome. May also play a role in the endosomal recycling of IGF2R, the cation-independent mannose-6-phosphate receptor. May play a role in the endosomal sorting and degradation of several membrane receptors including EGFR, FLT3, MET and CXCR4, by mediating their ubiquitination. By ubiquitinating CDKN1A/p21 and targeting it for degradation, may also promote cell proliferation. May monoubiquitinate AICDA. Acts as a regulator of DNA repair by mediating 'Lys-27'- and 'Lys-29'-linked polyubiquitination of MRE11, thereby promoting the exonuclease activity of MRE11 (By similarity).
  Evidence for the pathway: by similarity
Member: E3 ubiquitin-protein ligase RNF128, gene RNF128, UniProt Q29RU0, EC 2.3.2.27
  S-ubiquitinyl-[E2 ubiquitin-conjugating enzyme]-L-cysteine + [acceptor protein]-L-lysine = [E2 ubiquitin-conjugating enzyme]-L-cysteine + N(6)-ubiquitinyl-[acceptor protein]-L-lysine.
  Location: Cytoplasm. Endomembrane system; Single-pass membrane protein. Cytoplasm, cytoskeleton. Cytoplasm, perinuclear region
  Evidence for the pathway: by similarity
Member: E3 ubiquitin-protein ligase RNF13, gene RNF13, UniProt Q0VD51, EC 2.3.2.27
  S-ubiquitinyl-[E2 ubiquitin-conjugating enzyme]-L-cysteine + [acceptor protein]-L-lysine = [E2 ubiquitin-conjugating enzyme]-L-cysteine + N(6)-ubiquitinyl-[acceptor protein]-L-lysine.
  Location: Endoplasmic reticulum membrane; Single-pass type I membrane protein. Late endosome membrane; Single-pass type I membrane protein. Lysosome membrane; Single-pass type I membrane protein. Nucleus inner membrane; Single-pass type I membrane protein
  Evidence for the pathway: by similarity
Member: E3 ubiquitin-protein ligase RNF138, gene RNF138, UniProt Q32LN5, EC 2.3.2.27
  S-ubiquitinyl-[E2 ubiquitin-conjugating enzyme]-L-cysteine + [acceptor protein]-L-lysine = [E2 ubiquitin-conjugating enzyme]-L-cysteine + N(6)-ubiquitinyl-[acceptor protein]-L-lysine.
  Location: Chromosome
  Function: E3 ubiquitin-protein ligase involved in DNA damage response by promoting DNA resection and homologous recombination. Recruited to sites of double-strand breaks following DNA damage and specifically promotes double-strand break repair via homologous recombination. Two different, non-exclusive, mechanisms have been proposed. According to a report, regulates the choice of double-strand break repair by favoring homologous recombination over non-homologous end joining (NHEJ): acts by mediating ubiquitination of XRCC5/Ku80, leading to remove the Ku complex from DNA breaks, thereby promoting homologous recombination. According to another report, cooperates with UBE2Ds E2 ubiquitin ligases (UBE2D1, UBE2D2, UBE2D3 or UBE2D4) to promote homologous recombination by mediating ubiquitination of RBBP8/CtIP. Together with NLK, involved in the ubiquitination and degradation of TCF/LEF. Also exhibits auto-ubiquitination activity in combination with UBE2K. May act as a negative regulator in the Wnt/beta-catenin-mediated signaling pathway.
  Evidence for the pathway: by similarity
Member: E3 ubiquitin-protein ligase RNF144B, gene RNF144B, UniProt A5PK27, EC 2.3.2.31
  [E2 ubiquitin-conjugating enzyme]-S-ubiquitinyl-L-cysteine + [acceptor protein]-L-lysine = [E2 ubiquitin-conjugating enzyme]-L-cysteine + [acceptor protein]-N(6)-ubiquitinyl-L-lysine.
  Location: Mitochondrion membrane; Single-pass membrane protein. Cytoplasm
Member: E3 ubiquitin-protein ligase RNF146-A, gene RNF146A, UniProt E1B7X3, EC 2.3.2.27
  S-ubiquitinyl-[E2 ubiquitin-conjugating enzyme]-L-cysteine + [acceptor protein]-L-lysine = [E2 ubiquitin-conjugating enzyme]-L-cysteine + N(6)-ubiquitinyl-[acceptor protein]-L-lysine.
  Location: Cytoplasm, cytosol
Member: E3 ubiquitin-protein ligase RNF146-B, gene RNF146B, UniProt Q3T139, EC 2.3.2.27
  S-ubiquitinyl-[E2 ubiquitin-conjugating enzyme]-L-cysteine + [acceptor protein]-L-lysine = [E2 ubiquitin-conjugating enzyme]-L-cysteine + N(6)-ubiquitinyl-[acceptor protein]-L-lysine.
  Location: Cytoplasm, cytosol
  Function: E3 ubiquitin-protein ligase that specifically binds poly-ADP-ribosylated proteins and mediates their ubiquitination and subsequent degradation. Acts as an activator of the Wnt signaling pathway by mediating the ubiquitination of poly-ADP-ribosylated AXIN1 and AXIN2, 2 key components of the beta-catenin destruction complex. Acts in cooperation with tankyrase proteins (TNKS and TNKS2), which mediate poly-ADP-ribosylation of target proteins AXIN1, AXIN2, BLZF1, CASC3, TNKS and TNKS2. Recognizes and binds tankyrase-dependent poly-ADP-ribosylated proteins via its WWE domain and mediates their ubiquitination (By similarity).
Member: E3 ubiquitin-protein ligase RNF168, gene RNF168, UniProt Q0IIM1, EC 2.3.2.27
  S-ubiquitinyl-[E2 ubiquitin-conjugating enzyme]-L-cysteine + [acceptor protein]-L-lysine = [E2 ubiquitin-conjugating enzyme]-L-cysteine + N(6)-ubiquitinyl-[acceptor protein]-L-lysine.
  Location: Nucleus
  Evidence for the pathway: by sequence model
Member: E3 ubiquitin-protein ligase RNF169, gene RNF169, UniProt F1MRW8, EC 2.3.2.27
  S-ubiquitinyl-[E2 ubiquitin-conjugating enzyme]-L-cysteine + [acceptor protein]-L-lysine = [E2 ubiquitin-conjugating enzyme]-L-cysteine + N(6)-ubiquitinyl-[acceptor protein]-L-lysine.
  Location: Chromosome. Nucleus, nucleoplasm
  Function: Probable E3 ubiquitin-protein ligase that acts as a regulator of double-strand breaks (DSBs) repair following DNA damage. Functions in a non-canonical fashion to harness RNF168-mediated protein recruitment to DSB-containing chromatin, thereby contributing to regulation of DSB repair pathway utilization. Once recruited to DSB repair sites by recognizing and binding ubiquitin catalyzed by RNF168, competes with TP53BP1 and BRCA1 for association with RNF168-modified chromatin, thereby favouring homologous recombination repair (HRR) and single-strand annealing (SSA) instead of non-homologous end joining (NHEJ) mediated by TP53BP1. E3 ubiquitin-protein ligase activity is not required for regulation of DSBs repair.
Member: E3 ubiquitin-protein ligase RNF170, gene RNF170, UniProt F1MK05, EC 2.3.2.27
  S-ubiquitinyl-[E2 ubiquitin-conjugating enzyme]-L-cysteine + [acceptor protein]-L-lysine = [E2 ubiquitin-conjugating enzyme]-L-cysteine + N(6)-ubiquitinyl-[acceptor protein]-L-lysine.
  Location: Endoplasmic reticulum membrane; Multi-pass membrane protein
Member: E3 ubiquitin-protein ligase RNF181, gene RNF181, UniProt Q3T0W3, EC 2.3.2.27
  S-ubiquitinyl-[E2 ubiquitin-conjugating enzyme]-L-cysteine + [acceptor protein]-L-lysine = [E2 ubiquitin-conjugating enzyme]-L-cysteine + N(6)-ubiquitinyl-[acceptor protein]-L-lysine.
  Function: E3 ubiquitin-protein ligase which accepts ubiquitin from an E2 ubiquitin-conjugating enzyme in the form of a thioester and then directly transfers the ubiquitin to targeted substrates. Catalyzes monoubiquitination of 26S proteasome subunit PSMC2/RPT1.
  Evidence for the pathway: by similarity
Member: E3 ubiquitin-protein ligase RNF183, gene RNF183, UniProt Q3SWY0, EC 2.3.2.27
  S-ubiquitinyl-[E2 ubiquitin-conjugating enzyme]-L-cysteine + [acceptor protein]-L-lysine = [E2 ubiquitin-conjugating enzyme]-L-cysteine + N(6)-ubiquitinyl-[acceptor protein]-L-lysine.
  Location: Endoplasmic reticulum membrane; Single-pass type IV membrane protein. Endoplasmic reticulum. Golgi apparatus, cis-Golgi network membrane; Single-pass type IV membrane protein. Lysosome membrane; Single-pass type IV membrane protein
  Function: Acts as an E3 ubiquitin ligase catalyzing the covalent attachment of ubiquitin moieties onto substrate proteins. Triggers apoptosis in response to prolonged ER stress by mediating the polyubiquitination and subsequent proteasomal degradation of BCL2L1. May collaborate with FATE1 to restrain BIK protein levels thus regulating apoptotic signaling. Mediates the ubiquitination and subsequent lysosomal degradation of ATP1B1.
Member: E3 ubiquitin-protein ligase RNF186, gene RNF186, UniProt Q3T0Y9, EC 2.3.2.27
  S-ubiquitinyl-[E2 ubiquitin-conjugating enzyme]-L-cysteine + [acceptor protein]-L-lysine = [E2 ubiquitin-conjugating enzyme]-L-cysteine + N(6)-ubiquitinyl-[acceptor protein]-L-lysine.
  Location: Endoplasmic reticulum membrane; Multi-pass membrane protein
  Evidence for the pathway: by similarity
Member: E3 ubiquitin-protein ligase BRE1A, gene RNF20, UniProt A2VDP1, EC 2.3.2.27
  S-ubiquitinyl-[E2 ubiquitin-conjugating enzyme]-L-cysteine + [acceptor protein]-L-lysine = [E2 ubiquitin-conjugating enzyme]-L-cysteine + N(6)-ubiquitinyl-[acceptor protein]-L-lysine.
  Location: Nucleus
  Function: Component of the RNF20/40 E3 ubiquitin-protein ligase complex that mediates monoubiquitination of 'Lys-120' of histone H2B (H2BK120ub1). H2BK120ub1 gives a specific tag for epigenetic transcriptional activation and is also prerequisite for histone H3 'Lys-4' and 'Lys-79' methylation (H3K4me and H3K79me, respectively). It thereby plays a central role in histone code and gene regulation. The RNF20/40 complex forms a H2B ubiquitin ligase complex in cooperation with the E2 enzyme UBE2A or UBE2B; reports about the cooperation with UBE2E1/UBCH are contradictory. Required for transcriptional activation of Hox genes. Recruited to the MDM2 promoter, probably by being recruited by p53/TP53, and thereby acts as a transcriptional coactivator. Mediates the polyubiquitination of PA2G4 leading to its proteasome-mediated degradation.
Member: E3 ubiquitin-protein ligase RNF220, gene RNF220, UniProt Q08DV5, EC 2.3.2.27
  S-ubiquitinyl-[E2 ubiquitin-conjugating enzyme]-L-cysteine + [acceptor protein]-L-lysine = [E2 ubiquitin-conjugating enzyme]-L-cysteine + N(6)-ubiquitinyl-[acceptor protein]-L-lysine.
  Location: Cytoplasm
  Function: E3 ubiquitin-protein ligase that promotes the ubiquitination and proteasomal degradation of SIN3B (By similarity). Independently of its E3 ligase activity, acts as a CTNNB1 stabilizer through USP7-mediated deubiquitination of CTNNB1 promoting Wnt signaling (By similarity).
Member: E3 ubiquitin-protein ligase RNF25, gene RNF25, UniProt Q5E9N3, EC 2.3.2.27
  S-ubiquitinyl-[E2 ubiquitin-conjugating enzyme]-L-cysteine + [acceptor protein]-L-lysine = [E2 ubiquitin-conjugating enzyme]-L-cysteine + N(6)-ubiquitinyl-[acceptor protein]-L-lysine.
  Location: Cytoplasm
  Evidence for the pathway: by similarity
Member: E3 ubiquitin-protein ligase RNF34, gene RNF34, UniProt Q5E9J6, EC 2.3.2.27
  S-ubiquitinyl-[E2 ubiquitin-conjugating enzyme]-L-cysteine + [acceptor protein]-L-lysine = [E2 ubiquitin-conjugating enzyme]-L-cysteine + N(6)-ubiquitinyl-[acceptor protein]-L-lysine.
  Location: Cell membrane; Peripheral membrane protein. Endomembrane system; Peripheral membrane protein. Nucleus. Nucleus speckle. Cytoplasm, cytosol
  Function: E3 ubiquitin-protein ligase that regulates several biological processes through the ubiquitin-mediated proteasomal degradation of various target proteins. Ubiquitinates the caspases CASP8 and CASP10, promoting their proteasomal degradation, to negatively regulate cell death downstream of death domain receptors in the extrinsic pathway of apoptosis. May mediate 'Lys-48'-linked polyubiquitination of RIPK1 and its subsequent proteasomal degradation thereby indirectly regulating the tumor necrosis factor-mediated signaling pathway. Negatively regulates p53/TP53 through its direct ubiquitination and targeting to proteasomal degradation. Indirectly, may also negatively regulate p53/TP53 through ubiquitination and degradation of SFN. Mediates PPARGC1A proteasomal degradation probably through ubiquitination thereby indirectly regulating the metabolism of brown fat cells. Possibly involved in innate immunity, through 'Lys-48'-linked polyubiquitination of NOD1 and its subsequent proteasomal degradation.
  Evidence for the pathway: by similarity
Member: E3 ubiquitin-protein ligase RNF8, gene RNF8, UniProt Q2HJ46, EC 2.3.2.27
  S-ubiquitinyl-[E2 ubiquitin-conjugating enzyme]-L-cysteine + [acceptor protein]-L-lysine = [E2 ubiquitin-conjugating enzyme]-L-cysteine + N(6)-ubiquitinyl-[acceptor protein]-L-lysine.
  Location: Nucleus. Cytoplasm. Midbody. Chromosome, telomere
  Function: E3 ubiquitin-protein ligase that plays a key role in DNA damage signaling via 2 distinct roles: by mediating the 'Lys-63'-linked ubiquitination of histones H2A and H2AX and promoting the recruitment of DNA repair proteins at double-strand breaks (DSBs) sites, and by catalyzing 'Lys-48'-linked ubiquitination to remove target proteins from DNA damage sites. Following DNA DSBs, it is recruited to the sites of damage by ATM-phosphorylated MDC1 and catalyzes the 'Lys-63'-linked ubiquitination of histones H2A and H2AX, thereby promoting the formation of TP53BP1 and BRCA1 ionizing radiation-induced foci (IRIF). Also controls the recruitment of UIMC1-BRCC3 (RAP80-BRCC36) and PAXIP1/PTIP to DNA damage sites. Promotes the recruitment of NBN to DNA damage sites by catalyzing 'Lys-6'-linked ubiquitination of NBN. Also recruited at DNA interstrand cross-links (ICLs) sites and catalyzes 'Lys-63'-linked ubiquitination of histones H2A and H2AX, leading to recruitment of FAAP20 and Fanconi anemia (FA) complex, followed by interstrand cross-link repair. H2A ubiquitination also mediates the ATM-dependent transcriptional silencing at regions flanking DSBs in cis, a mechanism to avoid collision between transcription and repair intermediates. Promotes the formation of 'Lys-63'-linked polyubiquitin chains via interactions with the specific ubiquitin-conjugating UBE2N/UBC13 and ubiquitinates non-histone substrates such as PCNA. Substrates that are polyubiquitinated at 'Lys-63' are usually not targeted for degradation. Also catalyzes the formation of 'Lys-48'-linked polyubiquitin chains via interaction with the ubiquitin-conjugating UBE2L6/UBCH8, leading to degradation of substrate proteins such as CHEK2, JMJD2A/KDM4A and KU80/XRCC5: it is still unclear how the preference toward 'Lys-48'- versus 'Lys-63'-linked ubiquitination is regulated but it could be due to RNF8 ability to interact with specific E2 specific ligases. For instance, interaction with phosphorylated HERC2 promotes the association between RNF8 and UBE2N/UBC13 and favors the specific formation of 'Lys-63'-linked ubiquitin chains. Promotes non-homologous end joining (NHEJ) by promoting the 'Lys-48'-linked ubiquitination and degradation the of KU80/XRCC5. Following DNA damage, mediates the ubiquitination and degradation of JMJD2A/KDM4A in collaboration with RNF168, leading to unmask H4K20me2 mark and promote the recruitment of TP53BP1 at DNA damage sites (By similarity). Following DNA damage, mediates the ubiquitination and degradation of POLD4/p12, a subunit of DNA polymerase delta. In the absence of POLD4, DNA polymerase delta complex exhibits higher proofreading activity (By similarity). In addition to its function in damage signaling, also plays a role in higher-order chromatin structure by mediating extensive chromatin decondensation. Involved in the activation of ATM by promoting histone H2B ubiquitination, which indirectly triggers histone H4 'Lys-16' acetylation (H4K16ac), establishing a chromatin environment that promotes efficient activation of ATM kinase. Required in the testis, where it plays a role in the replacement of histones during spermatogenesis. At uncapped telomeres, promotes the joining of deprotected chromosome ends by inducing H2A ubiquitination and TP53BP1 recruitment, suggesting that it may enhance cancer development by aggravating telomere-induced genome instability in case of telomeric crisis. Promotes the assembly of RAD51 at DNA DSBs in the absence of BRCA1 and TP53BP1 Also involved in class switch recombination in immune system, via its role in regulation of DSBs repair. May be required for proper exit from mitosis after spindle checkpoint activation and may regulate cytokinesis. May play a role in the regulation of RXRA-mediated transcriptional activity. Not involved in RXRA ubiquitination by UBE2E2 (By similarity).
  Evidence for the pathway: by sequence model
Member: E3 ubiquitin-protein ligase SH3RF1, gene SH3RF1, UniProt A5D7F8, EC 2.3.2.27
  S-ubiquitinyl-[E2 ubiquitin-conjugating enzyme]-L-cysteine + [acceptor protein]-L-lysine = [E2 ubiquitin-conjugating enzyme]-L-cysteine + N(6)-ubiquitinyl-[acceptor protein]-L-lysine.
  Location: Cytoplasm, perinuclear region. Cell projection, lamellipodium. Golgi apparatus, trans-Golgi network
Member: Sharpin, gene SHARPIN, UniProt E1BDF2
  Location: Cytoplasm, cytosol. Synapse
  Function: Non-catalytic component of the LUBAC complex which conjugates linear polyubiquitin chains in a head-to-tail manner to substrates and plays a key role in NF-kappa-B activation and regulation of inflammation. UBAC conjugates linear polyubiquitin to IKBKG, RIPK1 and RIPK2 and is involved in activation of the canonical NF-kappa-B and the JNK signaling pathways. Linear ubiquitination mediated by the LUBAC complex interferes with TNF-induced cell death and thereby prevents inflammation. LUBAC is recruited to the TNF-R1 signaling complex (TNF-RSC) following polyubiquitination of TNF-RSC components by BIRC2 and/or BIRC3, and conjugates linear polyubiquitin to IKBKG, RIPK1 and possibly other components contributing to the stability of the complex. The LUBAC complex is also involved in innate immunity by conjugating linear polyubiquitin chains at the surface of bacteria invading the cytosol to form the ubiquitin coat surrounding bacteria. LUBAC is not able to initiate formation of the bacterial ubiquitin coat, and can only promote formation of linear polyubiquitins on pre-existing ubiquitin. The bacterial ubiquitin coat acts as an 'eat-me' signal for xenophagy and promotes NF-kappa-B activation. Together with OTULIN, the LUBAC complex regulates the canonical Wnt signaling during angiogenesis.
  Evidence for the pathway: by similarity
Member: S-phase kinase-associated protein 1, gene SKP1, UniProt Q3ZCF3
  Regulation: In oocytes and preimplantation embryos, SCF ubiquitin ligase complexes are maintained inactive by cytoplasmic lattices.
  Location: Chromosome, centromere
  Function: Essential component of the SCF (SKP1-CUL1-F-box protein) ubiquitin ligase complex, which mediates the ubiquitination of proteins involved in cell cycle progression, signal transduction and transcription (By similarity). In the SCF complex, serves as an adapter that links the F-box protein to CUL1 (By similarity). The E3 ubiquitin-protein ligase activity is regulated by the COP9 signalosome (CSN), which restores the ligase to its inactive state and resets the ligase for substrate recognition by reversing the activating neddylation on the cullin (By similarity). The functional specificity of the SCF complex depends on the F-box protein as substrate recognition component (By similarity). SCF(BTRC) and SCF(FBXW11) direct ubiquitination of CTNNB1 and participate in Wnt signaling. SCF(FBXW11) directs ubiquitination of phosphorylated NFKBIA. SCF(BTRC) directs ubiquitination of NFKBIB, NFKBIE, ATF4, SMAD3, SMAD4, CDC25A, FBXO5, CEP68 and probably NFKB2. SCF(SKP2) directs ubiquitination of phosphorylated CDKN1B/p27kip and is involved in regulation of G1/S transition. SCF(SKP2) directs ubiquitination of ORC1, CDT1, RBL2, ELF4, CDKN1A, RAG2, FOXO1A, and probably MYC and TAL1. SCF(FBXW7) directs ubiquitination of cyclin E, NOTCH1 released notch intracellular domain (NICD), and probably PSEN1. SCF(FBXW2) directs ubiquitination of GCM1. SCF(FBXO32) directs ubiquitination of MYOD1. SCF(FBXO7) directs ubiquitination of BIRC2 and DLGAP5. SCF(FBXO33) directs ubiquitination of YBX1. SCF(FBXO11) directs ubiquitination of BCL6 and DTL but does not seem to direct ubiquitination of TP53. SCF(BTRC) mediates the ubiquitination of NFKBIA at 'Lys-21' and 'Lys-22'; the degradation frees the associated NFKB1-RELA dimer to translocate into the nucleus and to activate transcription. SCF(CCNF) directs ubiquitination of CCP110. SCF(FBXL3) and SCF(FBXL21) direct ubiquitination of CRY1 and CRY2. SCF(FBXO9) directs ubiquitination of TTI1 and TELO2 (By similarity). SCF(FBXO10) directs ubiquitination of BCL2. Core component of the Cul7-RING(FBXW8) ubiquitin ligase complex, which mediates the ubiquitination and subsequent proteasomal degradation of target proteins (By similarity). Also acts as a core component of the Cul1-RING(FBXL4) ubiquitin ligase complex, which mediates the ubiquitination and subsequent proteasomal degradation of BNIP3 and BNIP3L (By similarity). Cooperates with FBXO47 to promote centromere pairing and prevent premature chromosome desynapsis during meiotic prophase (By similarity).
  Evidence for the pathway: by similarity
Member: Suppressor of cytokine signaling 2, gene SOCS2, UniProt Q861R0
  Location: Cytoplasm
  Function: Substrate-recognition component of a cullin-5-RING E3 ubiquitin-protein ligase complex (ECS complex, also named CRL5 complex), which mediates the ubiquitination and subsequent proteasomal degradation of target proteins, such as EPOR and GHR. Specifically recognizes and binds phosphorylated proteins via its SH2 domain, promoting their ubiquitination. The ECS(SOCS2) complex acts as a key regulator of growth hormone receptor (GHR) levels by mediating ubiquitination and degradation of GHR, following GHR phosphorylation by JAK2. The ECS(SOCS2) also catalyzes ubiquitination and degradation of JAK2-phosphorylated EPOR.
  Evidence for the pathway: by similarity
Member: Suppressor of cytokine signaling 3, gene SOCS3, UniProt Q9BEG9
  Function: SOCS family proteins form part of a classical negative feedback system that regulates cytokine signal transduction. SOCS3 is involved in negative regulation of cytokines that signal through the JAK/STAT pathway (By similarity). Inhibits signal transduction by binding to transmembrane signaling receptors including IL6ST/gp130, LIFR, EPOR, INSR, IL12RB2, CSF3R/G-CSF-R and LEPR. Binding to JAK2 inhibits its kinase activity and regulates IL6 signaling. Suppresses fetal liver erythropoiesis. Regulates onset and maintenance of allergic responses mediated by T-helper type 2 cells (By similarity). Probable substrate recognition component of a SCF-like ECS (Elongin BC-CUL2/5-SOCS-box protein) E3 ubiquitin-protein ligase complex which mediates the ubiquitination and subsequent proteasomal degradation of target proteins (By similarity). Upon OSM stimulation, negatively regulates the JAK-STAT signaling mediated through type II OSM receptor complex by interacting directly with JAK1 (By similarity).
Member: Suppressor of cytokine signaling 4, gene SOCS4, UniProt Q0VC91
  Function: SOCS family proteins form part of a classical negative feedback system that regulates cytokine signal transduction. Substrate-recognition component of a SCF-like ECS (Elongin BC-CUL2/5-SOCS-box protein) E3 ubiquitin-protein ligase complex which mediates the ubiquitination and subsequent proteasomal degradation of target proteins. Inhibits EGF signaling by mediating the degradation of the Tyr-phosphorylated EGF receptor/EGFR (By similarity).
Member: Suppressor of cytokine signaling 5, gene SOCS5, UniProt Q29RN6
  Function: SOCS family proteins form part of a classical negative feedback system that regulates cytokine signal transduction. May be a substrate-recognition component of a SCF-like ECS (Elongin BC-CUL2/5-SOCS-box protein) E3 ubiquitin-protein ligase complex which mediates the ubiquitination and subsequent proteasomal degradation of target proteins. Inhibits for instance EGF signaling by mediating the degradation of the EGF receptor/EGFR. Involved in the regulation of T-helper cell differentiation by inhibiting of the IL4 signaling pathway which promotes differentiation into the Th2 phenotype. Can also partially inhibit IL6 and LIF signaling (By similarity).
Member: Speckle-type POZ protein, gene SPOP, UniProt Q0VCW1
  Location: Nucleus. Nucleus speckle
  Function: Component of a cullin-RING-based BCR (BTB-CUL3-RBX1) E3 ubiquitin-protein ligase complex that mediates the ubiquitination of target proteins, leading most often to their proteasomal degradation. In complex with CUL3, involved in ubiquitination and proteasomal degradation of BRMS1, DAXX, PDX1/IPF1, GLI2 and GLI3. In complex with CUL3, involved in ubiquitination of MACROH2A1 and BMI1; this does not lead to their proteasomal degradation. Inhibits transcriptional activation of PDX1/IPF1 targets, such as insulin, by promoting PDX1/IPF1 degradation. The cullin-RING-based BCR (BTB-CUL3-RBX1) E3 ubiquitin-protein ligase complex containing homodimeric SPOP has higher ubiquitin ligase activity than the complex that contains the heterodimer formed by SPOP and SPOPL. Involved in the regulation of bromodomain and extra-terminal motif (BET) proteins BRD2, BRD3, BRD4 stability.Plays an essential role for proper translation, but not for their degradation, of critical DNA replication licensing factors CDT1 and CDC6, thereby participating in DNA synthesis and cell proliferation. Regulates interferon regulatory factor 1/IRF1 proteasomal turnover by targeting S/T-rich degrons in IRF1 (By similarity). Involved in ubiquitination of BRDT and promotes its degradation, thereby regulates histone removal in early condensing spermatids prior to histone-to-protamine exchange (By similarity).
  Evidence for the pathway: by similarity
Member: SPRY domain-containing SOCS box protein 1, gene SPSB1, UniProt Q5E9X6
  Location: Cytoplasm. Cytoplasm, cytosol
  Function: Substrate recognition component of a SCF-like ECS (Elongin BC-CUL2/5-SOCS-box protein) E3 ubiquitin-protein ligase complex which mediates the ubiquitination and subsequent proteasomal degradation of target proteins (By similarity). Negatively regulates nitric oxide (NO) production and limits cellular toxicity in activated macrophages by mediating the ubiquitination and proteasomal degradation of NOS2 (By similarity). Acts as a bridge which links NOS2 with the ECS E3 ubiquitin ligase complex components ELOC and CUL5 (By similarity).
Member: SPRY domain-containing SOCS box protein 3, gene SPSB3, UniProt Q3MHZ2
  Location: Nucleus
  Function: Substrate-recognition component of a cullin-5-RING E3 ubiquitin-protein ligase complex (ECS complex, also named CRL5 complex), which mediates the ubiquitination and subsequent proteasomal degradation of target proteins, such as CGAS and SNAI1. The ECS(SPSB3) complex catalyzes 'Lys-48'-linked ubiquitination of nuclear CGAS in cycling cells, leading to its degradation. Recognizes and binds nucleosome-bound CGAS: ubiquitination and degradation of nuclear CGAS during G1 and G2 phases is required to promote low intranuclear CGAS abundance before the next mitotic cycle. The ECS(SPSB3) complex also mediates ubiquitination and degradation of phosphorylated SNAI1.
  Evidence for the pathway: by similarity
Member: E3 ubiquitin-protein ligase TM129, gene TMEM129, UniProt Q08DK0, EC 2.3.2.27
  S-ubiquitinyl-[E2 ubiquitin-conjugating enzyme]-L-cysteine + [acceptor protein]-L-lysine = [E2 ubiquitin-conjugating enzyme]-L-cysteine + N(6)-ubiquitinyl-[acceptor protein]-L-lysine.
  Location: Endoplasmic reticulum membrane; Multi-pass membrane protein
  Function: E3 ubiquitin-protein ligase involved in ER-associated protein degradation, preferentially associates with the E2 enzyme UBE2J2. Exploited by viral US11 proteins to mediate HLA class I proteins degradation.
Member: TNF receptor-associated factor 6, gene TRAF6, UniProt Q3ZCC3, EC 2.3.2.27
  S-ubiquitinyl-[E2 ubiquitin-conjugating enzyme]-L-cysteine + [acceptor protein]-L-lysine = [E2 ubiquitin-conjugating enzyme]-L-cysteine + N(6)-ubiquitinyl-[acceptor protein]-L-lysine.
  Location: Cytoplasm. Cytoplasm, cell cortex. Nucleus. Lipid droplet
  Evidence for the pathway: by similarity
Member: E3 ubiquitin-protein ligase TRIM10, gene TRIM10, UniProt Q5E9G4, EC 2.3.2.27
  S-ubiquitinyl-[E2 ubiquitin-conjugating enzyme]-L-cysteine + [acceptor protein]-L-lysine = [E2 ubiquitin-conjugating enzyme]-L-cysteine + N(6)-ubiquitinyl-[acceptor protein]-L-lysine.
  Location: Cytoplasm
  Function: E3 ligase that plays an essential role in the differentiation and survival of terminal erythroid cells (By similarity). May directly bind to PTEN and promote its ubiquitination, resulting in its proteasomal degradation and activation of hypertrophic signaling (By similarity). Acts as a positive regulator of cGAS-STING signaling by mediating 'Lys-27'- and 'Lys-29'-linked polyubiquitination of STING1, promoting STING1 activation (By similarity). In addition, plays a role in immune response regulation by repressing the phosphorylation of STAT1 and STAT2 in the interferon/JAK/STAT signaling pathway independent of its E3 ligase activity. Mechanistically, interacts with the intracellular domain of IFNAR1 and thereby inhibits the association between TYK2 and IFNAR1 (By similarity).
  Evidence for the pathway: by similarity
Member: E3 ubiquitin-protein ligase TRIM11, gene TRIM11, UniProt A0JN74, EC 2.3.2.27
  S-ubiquitinyl-[E2 ubiquitin-conjugating enzyme]-L-cysteine + [acceptor protein]-L-lysine = [E2 ubiquitin-conjugating enzyme]-L-cysteine + N(6)-ubiquitinyl-[acceptor protein]-L-lysine.
  Location: Cytoplasm. Nucleus
  Function: E3 ubiquitin-protein ligase that promotes the degradation of insoluble ubiquitinated proteins, including insoluble PAX6, poly-Gln repeat expanded HTT and poly-Ala repeat expanded ARX (By similarity). Mediates PAX6 ubiquitination leading to proteasomal degradation, thereby modulating cortical neurogenesis (By similarity). May also inhibit PAX6 transcriptional activity, possibly in part by preventing the binding of PAX6 to its consensus sequences (By similarity). May contribute to the regulation of the intracellular level of HN (humanin) or HN-containing proteins through the proteasomal degradation pathway (By similarity). Mediates MED15 ubiquitination leading to proteasomal degradation (By similarity). May contribute to the innate restriction of retroviruses (By similarity). Upon overexpression, reduces HIV-1 and murine leukemia virus infectivity, by suppressing viral gene expression (By similarity). Antiviral activity depends on a functional E3 ubiquitin-protein ligase domain (By similarity). May regulate TRIM5 turnover via the proteasome pathway, thus counteracting the TRIM5-mediated cross-species restriction of retroviral infection at early stages of the retroviral life cycle (By similarity). Acts as an inhibitor of the AIM2 inflammasome by promoting autophagy-dependent degradation of AIM2 (By similarity). Mechanistically, undergoes autoubiquitination upon DNA stimulation, promoting interaction with AIM2 and SQSTM1/p62, leading to AIM2 recruitment to autophagosomes (By similarity).
  Evidence for the pathway: by similarity
